Candidate Homo sapiens genes, from OCR of the figure and alias matching: FBP1, HMGB1, GDF15, CXCL1, CCL2, CD68
Candidate Mus musculus genes, from OCR of the figure and alias matching: Fbp1, Hmgb1, Gdf15, Cxcl1, Ccl2, Cd68

Caption: Myofibroblast-derived cells and matrisome contribution to tumor microenvironment and HCC development: (A) Quiescent HSCs become activated by DAMPs released by apoptotic hepatocytes and by IL-1β and TNFα secreted by polarized M2 macrophages after hepatic injury. aHSCs induce the secretion of proinflammatory growth factors and chemokines such as CCL2, which is recognized by macrophage CCR2, perpetuating liver damage and tumor growth. aHSCs, induced by the loss of hepatocyte FBP1, secrete cytokines such as IL-6 and CXCL1, which are involved in liver tumorigenesis. Growth factor GDF15, induced by aHSC autophagy, also contributes to hepatocarcinoma. (B) CAFs are derived from activated myofibroblasts such as aHSCs. Diverse growth factors and miRNAs contained in EVs and released from cancer cells act as positive stimuli for CAF differentiation. CAFs promote tumor development via the CLCF1–CXCL6/TGFβ signaling pathway and induce the recruitment of macrophages and M2 polarization by endosialin–CD68 interaction. (C) The matrisome plays a key role in hepatocellular carcinoma development by the action of several molecules secreted into the tumor microenvironment, such as MMP, cytokines, integrins, and ADAMs. Abbreviations: aHSCs, activated hepatic stellate cells; qHSCs, quiescent hepatic stellate cells; CAFs, cancer-associated fibroblast cells; CCL2, chemokine (C-C motif) ligand 2; CLCF1, cardiotrophin like cytokine factor 1; ECM, extracellular matrix; EVs, extracellular vesicles; Heps, hepatocytes; HGF, hepatocyte growth factor; HMGB1, high mobility group box protein 1; LSECs, liver sinusoidal endothelial cells; MMP, metalloproteinases; TAMs, tumor-associated macrophages; PDGF, platelet-derived growth factor; TAMs, tumor-associated macrophages; TGF-β, transforming growth factor beta. Created with BioRender.com.
Paper: Cell Death in Hepatocellular Carcinoma: Pathogenesis and Therapeutic Opportunities. Ester García-Pras, et al. Cancers (Basel). 2022 Jan;14(1):48. PMC8750350, F3
Pathway figure: Cell Death in Hepatocellular Carcinoma: Pathogenesis and Therapeutic Opportunities
